Caption: Phosphatidylcholine and phosphorylcholine biosynthetic pathways showing biosynthetic genes and intermediates. The three described pathways are the lic-1 pathway (in grey), found in commensal Neisseria and H. influenzae (, )—previous work showed that there are no homologues of this pathway in pathogenic Neisseria (, ); the pmtA pathway, found in Pseudomonas, Bradyrhizobium, Rhodobacter, and Sinorhizobium (, , , ); and the pcs pathway, found in Sinorhizobium and Pseudomonas (, ). Genes and proteins identified and characterized in this study are marked by asterisks. LOS, lipooligosaccharide.
Paper: Identification and Characterization of pptA: a Gene Involved in the Phase-Variable Expression of Phosphorylcholine on Pili of Neisseria meningitidis . Matthew J. Warren, et al. Infect Immun. 2003 Dec;71(12):6892-6898. PMC308910, F1
Pathway figure: Phosphatidylcholine and phosphorylcholine biosynthetic pathways showing biosynthetic genes and intermediates
